A biosynthetic gene cluster
Organism: Kitasatospora mediocidica (NCBI taxon 58352)
Biosynthetic class: PKS
Locus: MF139773.1, positions 6894-168396
Annotation: completeness unknown, quality questionable.

Genes, in cluster order
- cleP (AWC08646.1): putative transcriptional regulator
- cleO (AWC08647.1): putative 4-guanidinobutyramide hydrolase. predicted role: biosynthetic, additional
- cleN (AWC08648.1): putative type II TE. predicted role: biosynthetic, additional; domain order Thioesterase
- cleM (AWC08649.1): putative LuxR-family transcriptional regulator. predicted role: regulatory
- cleL (AWC08650.1): putative two-component system response regulator. predicted role: regulatory
- cleK (AWC08651.1): putative histidine kinase. predicted role: regulatory
- cleJ (AWC08652.1): hypothetical protein
- cleI (AWC08653.1): putative membrane protein
- cleH (AWC08654.1): putative membrane protein
- cle1 (AWC08655.1): polyketide synthase type I. predicted role: biosynthetic; domain order PKS_PP - PKS_KS(Modular-KS) - PKS_AT - PKS_KR - PKS_PP - PKS_KS(Modular-KS) - PKS_AT - PKS_KR - ACP - PKS_KS(Modular-KS) - PKS_AT - PKS_DH - PKS_KR - PKS_PP - PKS_KS(Modular-KS) - PKS_AT - PKS_KR - PKS_PP - PKS_KS(Modular-KS) - PKS_AT - PKS_KR - ACP - PKS_Docking_Cterm
- cle2 (AWC08656.1): polyketide synthase type I. predicted role: biosynthetic; domain order PKS_Docking_Nterm - PKS_KS(Modular-KS) - PKS_AT - PKS_DH - PKS_KR - PKS_PP - PKS_KS(Modular-KS) - PKS_AT - PKS_KR - ACP - PKS_Docking_Cterm
- cle3 (AWC08657.1): polyketide synthase type I. predicted role: biosynthetic; domain order PKS_KS(Modular-KS) - PKS_AT - PKS_DH - PKS_KR - PKS_PP - PKS_KS(Modular-KS) - PKS_AT - PKS_KR - ACP - PKS_KS(Modular-KS) - PKS_AT - PKS_DH - PKS_KR - PKS_PP - PKS_KS(Modular-KS) - PKS_AT - PKS_KR - ACP - PKS_KS(Modular-KS) - PKS_AT - PKS_DH - PKS_KR - ACP - PKS_Docking_Cterm
- cle4 (AWC08658.1): polyketide synthase type I. predicted role: biosynthetic; domain order PKS_Docking_Nterm - PKS_KS(Modular-KS) - PKS_AT - PKS_KR - ACP - PKS_Docking_Cterm
- cle5 (AWC08659.1): polyketide synthase type I. predicted role: biosynthetic; domain order PKS_Docking_Nterm - PKS_KS(Modular-KS) - PKS_AT - PKS_KR - ACP - PKS_KS(Modular-KS) - PKS_AT - PKS_DH - PKS_KR - PKS_PP - PKS_KS(Modular-KS) - PKS_AT - PKS_DH - PKS_KR - PKS_PP - PKS_Docking_Cterm
- cle6 (AWC08660.1): polyketide synthase type I. predicted role: biosynthetic; domain order PKS_Docking_Nterm - PKS_KS(Modular-KS) - PKS_AT - PKS_DH - PKS_KR - ACP - PKS_KS(Modular-KS) - PKS_AT - PKS_DH - PKS_KR - PKS_PP - PKS_KS(Modular-KS) - PKS_AT - PKS_DH - PKS_KR - PKS_PP - PKS_KS(Modular-KS) - PKS_AT - PKS_DH - PKS_KR - ACP - PKS_Docking_Cterm
- cle7 (AWC08661.1): polyketide synthase type I. predicted role: biosynthetic; domain order PKS_Docking_Nterm - PKS_KS(Modular-KS) - PKS_AT - PKS_KR - PKS_PP - PKS_KS(Modular-KS) - PKS_AT - PKS_KR - ACP - PKS_Docking_Cterm
- cle8 (AWC08662.1): polyketide synthase type I. predicted role: biosynthetic; domain order PKS_Docking_Nterm - PKS_KS(Modular-KS) - PKS_AT - PKS_DH - PKS_KR - PKS_PP - PKS_KS(Modular-KS) - PKS_AT - PKS_DH - PKS_ER - PKS_KR - PKS_PP - PKS_KS(Modular-KS) - PKS_AT - PKS_DH - PKS_KR - PKS_PP - PKS_Docking_Cterm
- cle9 (AWC08663.1): polyketide synthase type I. predicted role: biosynthetic; domain order PKS_Docking_Nterm - PKS_KS(Modular-KS) - PKS_AT - PKS_DH - PKS_KR - PKS_PP - PKS_KS(Modular-KS) - PKS_AT - PKS_DH - PKS_KR - ACP - Thioesterase
- cleG (AWC08664.1): ACP acyltransferase. predicted role: biosynthetic, additional; domain order PKS_AT
- cleF (AWC08665.1): putative type II TE. predicted role: biosynthetic, additional; domain order Thioesterase
- cleE (AWC08666.1): putative 4-guanidinylbutanoate:CoA ligase. predicted role: biosynthetic, additional; domain order AMP-binding
- cleD (AWC08667.1): putative L-arginine monooxygenase
- cleC (AWC08668.1): putative LuxR-family transcriptional regulator. predicted role: regulatory
- cleB (AWC08669.1): sulfotransferase
- cleA (AWC08670.1): hypothetical protein

References: PMID 29349495

This cluster makes mediomycin A (MIBiG BGC0001662).

Compounds
- mediomycin A: C62H97NO18S, 1175.6426 Da; SMILES C[C@@H]([C@@H](/C=C/C=C/C=C/C=C/C=C/C=C/CC(C(C)C(=O)C[C@@H](C[C@@H](/C=C/C[C@@H](C[C@H](C[C@@H](/C=C/C[C@H](C[C@@H](/C=C/C[C@H](C[C@H](CCCN)O)O)O)O)O)O)O)O)O)OS(=O)(=O)O)O)[C@H](C(C)/C=C/CC/C=C/C=C/C=C(\C)/C(=O)O)O; database ids npatlas:NPA01352, pubchem:70697904